RyR-dependent signaling pathway that mediates PCB-induced and activity-dependent dendritic growth
PCB-95 Modulates the Calcium-Dependent Signaling Pathway Responsible for Activity-Dependent Dendritic Growth. Gary A. Wayman, et al. Environ Health Perspect. 2012 Jul;120(7):1003-1009. PMC3404671, F6

Schematic representation of RyR-dependent signaling pathway that mediates PCB-induced and activity-dependent dendritic growth. In the context of activity-dependent dendritic growth, RyR1 and RyR2 in the endoplasmic reticulum of the dendrite functionally link Ca2+ influx via NMDA and AMPA receptors to Ca2+ release from intracellular stores. Increased intracellular Ca2+ as a consequence of RyR activation sequentially activates the CaMKK–CaMK–Ras–MEK/ERK–CREB–Wnt2 signaling pathway to promote dendritic growth. Abbreviations: AMPA, a-amino-3-hydroxy-5-methyl-4-isoxazolepropionic acid; βCat, β-catenin; Friz, frizzled, the cognate receptor for Wnt2; Ip3, inositol 1,4,5-triphosphate; mGlu, metabotropic glutamate; PMCA, plasma membrane calcium ATPase; R, receptor; VGCC, voltage-gated Ca2+ channel.
